Drug: Pipradrol hydrochloride (JAN)
KEGG drug D01876

[Properties]
- Formula: C18H21NO. HCl
- Exact mass: 303.1390
- Mol weight: 303.82

[Efficacy]
- Stimulant (central)

[Classification]
- Anatomical Therapeutic Chemical (ATC) classification > N NERVOUS SYSTEM > N06 PSYCHOANALEPTICS > N06B PSYCHOSTIMULANTS, AGENTS USED FOR ADHD AND NOOTROPICS > N06BX Other psychostimulants and nootropics > N06BX15 Pipradrol
- Narcotics and psychotropics in Japan [br08308.html] > Psychotropics by Cabinet order Article 3 (78 substances)

[Comment]
- ATC code: N06BX15

[Cross-references]
- CAS: 71-78-3
- PubChem: 7848938
- ChEBI: 32009
- LigandBox: D01876
- NIKKAJI: J243.965D
